CPD-12109 (cpd23243) in ModelSEED biochemistry

Synonyms: a protein with NPXT carboxyl end attached to a pentaglycine cross-bridge of peptidoglycan

MetaCyc CPD-12109

Formed in:
- CPD-12106 + Protein-with-NXTN-motif <=> Glycine + CPD-12109 (rxn21437, EC 3.4.22.71)
- H2O + CPD-12106 + Protein-with-NXTN-motif <=> CPD-12109 + Protein-With-N-Terminal-Asn (rxn42861, EC 3.4.22.71)
- H2O + CPD-12106 + a protein with NPXTN motif <=> CPD-12109 + Protein-With-N-Terminal-Asn (rxn58107)